homoplatensic-4-enyl-CoA (cpd46971) in ModelSEED biochemistry

formula C41H56N7O19P3S, charge -4, mass 1075.91; SMILES C/C(=C\CC[C@]1(C)C(=O)C=C[C@]23C[C@H]4C[C@H](O[C@@]4(C)C2)[C@H]31)C(=O)SCCNC(=O)CCNC(=O)[C@H](O)C(C)(C)COP(=O)([O-])OP(=O)([O-])OC[C@H]1O[C@@H](n2cnc3c(N)ncnc32)[C@H](O)[C@@H]1OP(=O)([O-])[O-]; InChIKey FYROUWBJOMSLFP-KAOAVAKKSA-J

MetaCyc CPD-23602

Formed in:
- (3S)-3-hydroxy-homoplatensic-CoA <=> H2O + homoplatensic-4-enyl-CoA (rxn59840)
- ETF-Oxidized + (4S)-homoplatensicyl-CoA <=> ETF-Reduced + homoplatensic-4-enyl-CoA (rxn60143)